Possible Homo sapiens genes, matched automatically to the figure's text: MICA, KLRK1, PSEN2, LIPC, LCP2, NOTCH4, SYK, PLCG2, DLL4, EGFR, RBPJ, APOB, TEC, LYN, BLNK, ITK, ITGAM, NCOR1, ARNT, NCOA2, NCOR2, CD55, NCOA1, MED1, CFD, FABP1, CD46, CFB, CFHR3, CFI, RAD1, ATR, CFH, RPA1, RAD50, BLM, BRCA2, RAD51C, POLK, XRCC2, MUS81, RAD51B, POLH, XRCC3, BTK, HCK, NRIP1
Possible Mus musculus genes, matched automatically to the figure's text: Klrk1, Psen2, Lipc, Lcp2, Notch4, Syk, Plcg2, Dll4, Egfr, Rbpj, Apob, Tec, Lyn, Blnk, Itk, Itgam, Ncor1, Arnt, Ncoa2, Ncor2, Cd55, Ncoa1, Med1, Cfd, Fabp1, cri, Cd46, Cfb, Cfhr3, Cfi, Rad1, Atr, Cfh, Rpa1, Mre11a, Rad50, Blm, Brca2, Rad51c, Polk, Xrcc2, Mus81, Rad51b, Polh, Xrcc3, Btk, Hck, Nrip1

Caption: PPI network generated for the proteins encoded by the eight statistical driver genes. No more than 50 interactions from the STRING database were displayed for each input protein. This threshold of interactions enabled the connection of all eight queried proteins to a network. Three distinct networks were defined by the proteins encoded by the statistical driver genes: (A) network connecting MICA, PLCG2, LIPC, C2, C3, and other immune-related proteins; (B) network connecting NOTCH4, PPARA, and other signaling proteins; (C) network connecting RAD51B and other DNA repair proteins. Types of interaction sources include coexpression (black), experimental data (magenta), and curation in databases (cyan).
Paper: Pathway Analysis Integrating Genome-Wide and Functional Data Identifies PLCG2 as a Candidate Gene for Age-Related Macular Degeneration. Andrea R. Waksmunski, et al. Invest Ophthalmol Vis Sci. 2019 Sep;60(12):4041-4051. PMC6779289, F2
Pathway figure: PPI network generated for the proteins encoded by the eight statistical driver genes
